Pathway: lipid IV(A) biosynthesis
Organism: Desulfotalea psychrophila (strain LSv54 / DSM 12343)

Class: Glycolipid biosynthesis

Sub-pathway: lipid IV(A) from (3R)-3-hydroxytetradecanoyl-[acyl-carrier-protein] and UDP-N-acetyl-alpha-D-glucosamine
Step 6 of 6: Tetraacyldisaccharide 4'-kinase, gene lpxK (DP1938), UniProt Q6ALV8, EC 2.7.1.130
  a lipid A disaccharide + ATP = a lipid IVA + ADP + H(+) [RHEA:67840]
  Evidence for the pathway: by sequence model
